Organism: Escherichia coli K-12
EC: 1.1.1.60

## Function
Involved in 3-hydroxyisobutyrate dehydrogenase activity. (R)-glycerate + NAD(P)(+) = 2-hydroxy-3- oxopropanoate + NAD(P)H.

## Reactions catalysed
5-dehydro-4-deoxy-D-glucarate(2−) => Pyruvic acid + Tartronate semialdehyde
Tartronate semialdehyde + Hydrogen Ion + NADPH => NADP + Glyceric acid

Enzyme or complex:  tartronate semialdehyde reductase (2-hydroxy-3-oxopropionate reductase, garR, UniProt P0ABQ2)